Curated chemical-gene interactions, Comparative Toxicogenomics Database
Organism: Rattus norvegicus

The compound results in decreased expression of protein:
- Src (PMID 10787405)

Compound: Potassium, Dietary (MeSH D017419)
